# WDHD1
Type: protein
Organism: Homo sapiens
Identifier: O75717
Protein name: WD repeat and HMG-box DNA-binding protein 1

Curated causal relations that act on it:
- ATR (Serine/threonine-protein kinase ATR) up-regulates the activity of WDHD1 by phosphorylation at Thr826 (KAAELTAtQVEEEEE).
  Evidence (PMID 26082189; Homo sapiens, HCT-116 cell): And-1 is phosphorylated at T826 by ATR following replication stress, and this phosphorylation is required for And-1 to accumulate at the damage sites, where And-1 promotes the interaction between Claspin and Chk1, thereby stimulating efficient Chk1 activation by ATR.